MNXR150335: quinidinone:NADPH oxidoreductase (epimerizing)

Reaction: 2 H(+) + 6'-Methoxycinchonan-9-one + NADPH = quinine + NADP(+)
Mass and charge balanced.

The same reaction in each source database:
- KEGG R08562 (quinidinone:NADPH oxidoreductase (epimerizing)): Quinidinone + NADPH + H+ <=> Quinine + NADP+
